Pathway figure: FOXA1 can be modulated by HDAC3 in the progression of epithelial ovarian carcinoma
Paper: FOXA1 can be modulated by HDAC3 in the progression of epithelial ovarian carcinoma. Tong Lou, et al. J Transl Med. 2022;20:19. PMC8740004, F6
Possible Homo sapiens genes, matched automatically to the figure's text: HDAC3, CTNNB1, FOXA1
Possible Mus musculus genes, matched automatically to the figure's text: Hdac3, Ctnnb1, Foxa1

Caption: A schematic diagram illustrating the role of FOXA1 in relation to HDAC3 and Wnt/β-catenin signaling pathway in promoting EOC progression and metastasis
